1,7-bis(4-hydroxy-3-methoxyphenyl)-1,4,6-heptatrien-3-one
Homo sapiens, Comparative Toxicogenomics Database, MeSH C471106

1,7-bis(4-hydroxy-3-methoxyphenyl)-1,4,6-heptatrien-3-one results in increased degradation of protein:
- AR (PMID 18639551)
